Automatic matches of the figure's words to Homo sapiens gene names (unchecked): HPS3, MRAS, COA1, ELOC, CROCCP2, HLA-G, MUC3B, FUS, ENO3, ADPGK, DCAKD, NOTCH2, CUL1, SMAD3, PPARD, MAPK9, GCNT1, ST3GAL1, SLC35H1, ADAMTSL4, MUC6, B4GALT1, TUFM, MTHFD1, NOTUM
Automatic matches of the figure's words to Mus musculus gene names (unchecked): Hps3, Mras, Eloc, Fus, Eno3, Adpgk, ap, Dcakd, Notch2, Cul1, Smad3, Ppard, Mapk9, Gcnt1, St3gal1, Slc35h1, Adamtsl4, Muc6, B4galt1, dm, Apo, Tufm, Eno2, ur, Mthfd1, Notum

Caption: Functional prediction of key lncRNA-mRNAs network. A – Hub lncRNA-mRNAs network 1 was involved in regulating Th1 and Th2 cell differentiation, Wnt signaling pathway, glycosaminoglycan biosynthesis and protein O-linked glycosylation. B – Hub lncRNA-mRNAs network 2 was involved in regulating cell cycle, cellular response to DNA damage stimulus, chromosome organization, and immune response
Paper: Co-expression network analysis of the lncRNAs and mRNAs associated with cervical cancer progression. Li Jiang, et al. Arch Med Sci. 2019 May;15(3):754-764. PMC6524193, F5
Pathway figure: Functional prediction of key lncRNA-mRNAs network
